Text mining of the figure suggests these Homo sapiens genes: MZF1, GSK3B, CDH2, CDH1, AXIN2, CTNNB1, EGFR

Caption: E- to N-Cadherin transition in ESCC cells. High expression of PKCK2 can induce E- to N-Cadherin transition. In a direct way, PKCK2 phosphorylation stabilises Snail, which then inhibits the expression of E-Cadherin. The indirect pathway involves the PKCK2 phosphorylation to cause β-Catenin-mediated Axin2 expression, thus resulting in Axin2-mediated GSK3β translocation from the nucleus to the cytosol where GSK3β inhibits Snail degradation. For the up-regulation of N-Cadherin, MZF1 may be phosphorylated to up-regulate N-Cadherin expression, subsequently activating the PKB/Akt signalling pathway. In addition, EGFR can also phosphorylate β-Catenin, leading to the dissociation of E-Cadherin from the actin cytoskeleton.
Paper: Role of Cell-Cell Junctions in Oesophageal Squamous Cell Carcinoma. Qian-Rui Xu, et al. Biomolecules. 2022 Oct;12(10):1378. PMC9599896, F2
Pathway figure: Cell-Cell Junctions in Oesophageal Squamous Cell Carcinoma
